2-hydroxy-6-oxonona-2,4-dienedioate hydrolase
Rhea reaction RHEA:34191

Enzyme classification: EC 3.7.1.14, 2-hydroxy-6-oxonona-2,4-dienedioate hydrolase
Equation: (2Z,4E,7E)-2-hydroxy-6-oxonona-2,4,7-trienedioate + H2O = (2Z)-2-hydroxypenta-2,4-dienoate + fumarate + H(+)
Left side:
- (2Z,4E,7E)-2-hydroxy-6-oxonona-2,4,7-trienedioate [(2Z,4E,7E)-2-hydroxy-6-oxonona-2,4,7-trienedioate(2−)]: CHEBI:66888; formula C9H6O6, charge -2; SMILES O=C([O-])/C=C/C(=O)/C=C/C=C(\O)C(=O)[O-]
- H2O [water]: CHEBI:15377; formula H2O, charge 0; SMILES O
Right side:
- (2Z)-2-hydroxypenta-2,4-dienoate: CHEBI:67152; formula C5H5O3, charge -1; SMILES C=C/C=C(\O)C(=O)[O-]
- fumarate [fumarate(2−)]: CHEBI:29806; formula C4H2O4, charge -2; SMILES O=C([O-])/C=C/C(=O)[O-]
- H(+) [hydron]: CHEBI:15378; formula H, charge 1; SMILES [H+]
Reaction SMILES (left to right): O=C([O-])/C=C/C(=O)/C=C/C=C(\O)C(=O)[O-].[H]O[H]>>C=C/C=C(\O)C(=O)[O-].O=C([O-])/C=C/C(=O)[O-].[H+]
Status: approved, chemically balanced.
Gene Ontology function: GO:0052823 2-hydroxy-6-oxonona-2,4,7-trienedioate hydrolase activity
Cross-references: EcoCyc RXN-12070; MetaCyc RXN-12070; KEGG R06789
Comment: Published in: "Chemistry of extradiol aromatic ring cleavage: isolation of a stable dienol ring fission intermediate and stereochemistry of its enzymatic hydrolytic clevage." Lam, W. W. Y and Bugg, T. D. H. J. Chem. Soc., Chem. Commun. 10 (1994) 1163–1164.

Enzymes curated in Swiss-Prot (22 proteins, 20 organisms):
- Escherichia coli (strain K12): mhpC, 2-hydroxy-6-oxononadienedioate/2-hydroxy-6-oxononatrienedioate hydrolase (P77044; experimental; PMID:15663941)
- Burkholderia vietnamiensis (strain G4 / LMG 22486) (Burkholderia cepacia (strain R1808)): mhpC, 2-hydroxy-6-oxononadienedioate/2-hydroxy-6-oxononatrienedioate hydrolase (A4JPX5; by sequence model)
- Comamonas testosteroni (Pseudomonas testosteroni): mhpC, 2-hydroxy-6-oxononadienedioate/2-hydroxy-6-oxononatrienedioate hydrolase (Q8KZP5)
- Cupriavidus pinatubonensis (strain JMP 134 / LMG 1197) (Cupriavidus necator (strain JMP 134)): mhpC, 2-hydroxy-6-oxononadienedioate/2-hydroxy-6-oxononatrienedioate hydrolase (Q476M7; by sequence model)
- Dechloromonas aromatica (strain RCB): mhpC2, 2-hydroxy-6-oxononadienedioate/2-hydroxy-6-oxononatrienedioate hydrolase 2 (Q47GC1; by sequence model); mhpC1, 2-hydroxy-6-oxononadienedioate/2-hydroxy-6-oxononatrienedioate hydrolase 1 (Q47HL4; by sequence model)
- Escherichia coli (strain 55989 / EAEC): mhpC, 2-hydroxy-6-oxononadienedioate/2-hydroxy-6-oxononatrienedioate hydrolase (B7L505; by sequence model)
- Escherichia coli (strain K12 / DH10B): mhpC, 2-hydroxy-6-oxononadienedioate/2-hydroxy-6-oxononatrienedioate hydrolase (B1XBJ6; by sequence model)
- Escherichia coli (strain SE11): mhpC, 2-hydroxy-6-oxononadienedioate/2-hydroxy-6-oxononatrienedioate hydrolase (B6HZX5; by sequence model)
- Escherichia coli O139:H28 (strain E24377A / ETEC): mhpC, 2-hydroxy-6-oxononadienedioate/2-hydroxy-6-oxononatrienedioate hydrolase (A7ZI96; by sequence model)
- Escherichia coli O157:H7: mhpC, 2-hydroxy-6-oxononadienedioate/2-hydroxy-6-oxononatrienedioate hydrolase (Q8X5K0; by sequence model)
- Escherichia coli O17:K52:H18 (strain UMN026 / ExPEC): mhpC, 2-hydroxy-6-oxononadienedioate/2-hydroxy-6-oxononatrienedioate hydrolase (B7N8Q6; by sequence model)
- Escherichia coli O7:K1 (strain IAI39 / ExPEC): mhpC, 2-hydroxy-6-oxononadienedioate/2-hydroxy-6-oxononatrienedioate hydrolase (B7NK06; by sequence model)
- Escherichia coli O8 (strain IAI1): mhpC, 2-hydroxy-6-oxononadienedioate/2-hydroxy-6-oxononatrienedioate hydrolase (B7M2Z7; by sequence model)
- Escherichia coli O81 (strain ED1a): mhpC, 2-hydroxy-6-oxononadienedioate/2-hydroxy-6-oxononatrienedioate hydrolase (B7MPB6; by sequence model)
- Escherichia coli O9:H4 (strain HS): mhpC, 2-hydroxy-6-oxononadienedioate/2-hydroxy-6-oxononatrienedioate hydrolase (A7ZWZ6; by sequence model)
- Klebsiella pneumoniae subsp. pneumoniae (strain ATCC 700721 / MGH 78578): mhpC, 2-hydroxy-6-oxononadienedioate/2-hydroxy-6-oxononatrienedioate hydrolase (A6TAC7; by sequence model)
- Paraburkholderia phymatum (strain DSM 17167 / CIP 108236 / LMG 21445 / STM815) (Burkholderia phymatum): mhpC, 2-hydroxy-6-oxononadienedioate/2-hydroxy-6-oxononatrienedioate hydrolase (B2JQW2; by sequence model)
- Paraburkholderia xenovorans (strain LB400): mhpC, 2-hydroxy-6-oxononadienedioate/2-hydroxy-6-oxononatrienedioate hydrolase (Q13QH4; by sequence model)
- Pseudomonas putida (Arthrobacter siderocapsulatus): mhpC2, 2-hydroxy-6-oxononadienedioate/2-hydroxy-6-oxononatrienedioate hydrolase 2 (Q400K3; by sequence model); mhpC1, 2-hydroxy-6-oxononadienedioate/2-hydroxy-6-oxononatrienedioate hydrolase 1 (Q49KF8; by sequence model)
- Pseudomonas sp: mhpC, 2-hydroxy-6-oxononadienedioate/2-hydroxy-6-oxononatrienedioate hydrolase (Q52532; by sequence model)

Literature: PMID:9098055, PMID:9315862, PMID:6345502, PMID:9603882, PMID:3531186, PMID:15663941
